UMP biosynthesis via de novo pathway in Porphyromonas gingivalis (strain ATCC 33277 / DSM 20709 / CIP 103683 / JCM 12257 / NCTC 11834 / 2561)

Class: Pyrimidine metabolism

Sub-pathway: UMP from orotate
Step 2 of 2: Orotidine 5'-phosphate decarboxylase, gene pyrF (PGN_2021), UniProt B2RME4, EC 4.1.1.23
  orotidine 5'-phosphate + H(+) = UMP + CO2 [RHEA:11596]
  Evidence for the pathway: by sequence model
